A drug

Properties:
- Formula: C20H18N6O9S. 2Na
- Exact mass: 564.0651
- Mol weight: 564.44

Efficacy:
- Antibacterial, Cell wall biosynthesis inhibitor

Targets:
- penicillin binding protein

Pathways of the targets:
- Peptidoglycan biosynthesis (ko00550)

Interactions:
- Drug interaction

Class:
- Antibacterial
- DG01710  beta-Lactam antibiotic
- DG01714  Cephalosporin skeleton group
- DG01459  Oxacephem
- DG01776  Third-generation cephalosporin

Name of this drug: Moxalactam disodium (USAN)
KEGG drug D02198
Also called: Latamoxef sodium (JP18); Moxam (TN); Shiomarin (TN)

Classification:
- Anatomical Therapeutic Chemical (ATC) classification > J ANTIINFECTIVES FOR SYSTEMIC USE > J01 ANTIBACTERIALS FOR SYSTEMIC USE > J01D OTHER BETA-LACTAM ANTIBACTERIALS > J01DD Third-generation cephalosporins > J01DD06 Latamoxef
- Therapeutic category of drugs in Japan > 6  Agents against pathologic organisms and parasites > 61  Antibiotics > 613  Acting mainly on gram-positive and gram-negative bacteria > 6133  Oxacephem antibioitics
- Drug groups > Antibacterial > DG01710  beta-Lactam antibiotic > DG01714  Cephalosporin skeleton group > DG01459  Oxacephem > DG00575  Latamoxef
- Drug groups > Antibacterial > DG01776  Third-generation cephalosporin > DG00575  Latamoxef
- Drug classes > Antibacterial > DG01459  Oxacephem
- Antimicrobials > Antibacterials > Cell wall biosynthesis inhibitor, beta-lactam > Third-generation cephalosporin
- Drugs listed in the Japanese Pharmacopoeia > Chemicals

Comment:
- Therapeutic category: 6133
- ATC code: J01DD06
- Chemical structure group: DG00575
- Product (DG00575): D02198<JP>

Cross-references:
- CAS: 64953-12-4
- PubChem: 7849258
- LigandBox: D02198
- NIKKAJI: J24.501A
